Pathway figure: Schematic cartoon of selected elements of the yeast mating pheromone response pathway (see text for details)
Paper: A walk-through of the yeast mating pheromone response pathway. Lee Bardwell. Peptides. ;26(2):339-350. PMC3017506, F1
Text mining of the figure suggests these Homo sapiens genes: CDC42, MAP3K1, DDIT4, PAK4, PAK6, FAR1, MAP2K2, STK24, PAK3, PAK5, MAP2K1, PAK1, PAK2
